MNXR133296: diamine oxidase

Reaction: Unknown (MNXM1104963) + NH4(+) (MNXM729302) + H2O2 (MNXM732620) = spermidine (MNXM124) + O2 (MNXM735438) + H2O (WATER)
Not balanced or not checked.
Compounds:
- Unknown (MNXM1104963; sabiorkM:7)
- NH4(+) (MNXM729302; chebi:28938), H4N, charge 1, SMILES [H][N+]([H])([H])[H]
- H2O2 (MNXM732620; chebi:16240), H2O2, charge 0, SMILES [H]OO[H]
- spermidine (MNXM124; chebi:57834), C7H22N3, charge 3, SMILES [NH3+]CCCC[NH2+]CCC[NH3+]
- O2 (MNXM735438; chebi:15379), O2, charge 0, SMILES O=O
- H2O (WATER; mnx:WATER), H2O, charge 0, SMILES [H]O[H]
EC numbers: 1.4.3.22 (diamine oxidase)

The same reaction in each source database:
- SABIO-RK 7223: H2O + O2 + Spermidine = Unknown + NH3 + H2O2
